# C1z-C2y:O2x-*:C1a+C1x+C1z-C1a+C1x+C2y; C1z-C2y:O2x-*:C1z+C1z+C2b-C1z+C2y+C2b
KEGG reaction class RC01624 (atom-type changes at the reaction centre, the different atoms and the matched atoms)

Substrate-product pairs
Retinoate / all-trans-5,6-Epoxyretinoic acid
Zeaxanthin / Antheraxanthin
Antheraxanthin / Violaxanthin

Reactions
Zeaxanthin + 2 Reduced ferredoxin + 2 H+ + Oxygen <=> Antheraxanthin + 2 Oxidized ferredoxin + H2O (R06946)
Antheraxanthin + 2 Reduced ferredoxin + 2 H+ + Oxygen <=> Violaxanthin + 2 Oxidized ferredoxin + H2O (R06947)
Violaxanthin + Ascorbate <=> Antheraxanthin + Dehydroascorbate + H2O (R07178)
Antheraxanthin + Ascorbate <=> Zeaxanthin + Dehydroascorbate + H2O (R07179)
Retinoate + NADPH + H+ + Oxygen <=> all-trans-5,6-Epoxyretinoic acid + NADP+ + H2O (R08391)

Pathways
Retinol metabolism (rn00830)
Carotenoid biosynthesis (rn00906)
Metabolic pathways (rn01100)
Biosynthesis of secondary metabolites (rn01110)

Orthologs
cytochrome P450 family 2 subfamily A [EC:1.14.14.1] (K07411)
cytochrome P450 family 2 subfamily B [EC:1.14.14.1] (K07412)
cytochrome P450 family 2 subfamily S1 [EC:1.14.14.1] (K07420)
cytochrome P450 family 3 subfamily A [EC:1.14.14.1] (K07424)
zeaxanthin epoxidase [EC:1.14.15.21] (K09838)
violaxanthin de-epoxidase [EC:1.23.5.1] (K09839)
cytochrome P450 family 2 subfamily A6 [EC:1.14.14.-] (K17683)
cytochrome P450 family 3 subfamily A4 [EC:1.14.13.32 1.14.14.55 1.14.14.56 1.14.14.57 1.14.14.73 1.14.14.-] (K17689)
cytochrome P450 family 3 subfamily A5 [EC:1.14.14.1] (K17690)
cytochrome P450 family 2 subfamily B6 [EC:1.14.14.-] (K17709)
